MNXR196676: reaction in the MetaNetX namespace

Reaction: ent-kauran-17-oate + O2 = ent-kaur-19-al-17-oate + H2O
Mass and charge balanced.

The same reaction in each source database:
- ModelSEED rxn45842: O2 + ent-kauran-17-oate = H2O + ent-kaur-19-al-17-oate
